Curated chemical-gene interactions, Comparative Toxicogenomics Database
Organism: Cavia porcellus

Effects on cell and tissue processes:
- the compound results in increased lipid catabolic process, in Adipocytes, White (PMID 10344530)

Compound: Deoxyepinephrine (MeSH D003846)
